Creation of C4 and C2 activators

Organism: Homo sapiens
Source: Reactome R-HSA-166786

Two pathways lead to a complex capable of activating C4 and C2.
The classical pathway is triggered by activation of the C1-complex, which consists of hexameric molecule C1q and a tetramer comprising two C1r and two C1s serine proteinases. This occurs when C1q binds to IgM or IgG complexed with antigens, a single IgM can initiate the pathway while multiple IgGs are needed, or when C1q binds directly to the surface of the pathogen. Binding leads to conformational changes in C1q, activating the serine protease activity of C1r, which then cleaves C1s, another serine protease. The C1r:C1s component is now capable of splitting C4 and C2 to produce the classical C3-convertase C4b2a. C1r and C1s are additionally controlled by C1-inhibitor.(Kerr MA 1980)
The lectin pathway is similar in operation but has different components.
Mannose-binding lectin (MBL) or ficolins (L-ficolin, M-ficolin and H-ficolin) initiate the lectin pathway cascade by binding to specific carbohydrate patterns on pathogenic cell surfaces. MBL and ficolins circulate in plasma in complexes with homodimers of MBL-associated serine proteases (MASP) (Fujita et al. 2004; Hajela et al. 2002). Upon binding of human lectin (MBL or ficolins) to the target surface the complex of lectin:MASP undergoes conformational changes, which results in the activation of MASPs by cleavage (Matsushita M et al. 2000; Fujita et al. 2004). Activated MASPs become capable of C4 and C2 cleavage, giving rise to the same C3 convertase C4b:C2a as the classical pathway.
Evidence (PubMed): 12396008, 11044372, 70787, 15199963, 6906228, 10679061

Parent pathway: Initial triggering of complement
Child pathways:
- Classical antibody-mediated complement activation
- Lectin pathway of complement activation

Genes (sub-pathways included) (93): C1QA, C1QB, C1QC, C1R, C1S, COLEC10, COLEC11, CRP, FCN1, FCN2, FCN3, IGHG1, IGHG2, IGHG3, IGHG4, IGHV, IGHV1-2, IGHV1-46, IGHV1-69, IGHV2-5, IGHV2-70, IGHV3-11, IGHV3-13, IGHV3-23, IGHV3-30, IGHV3-33, IGHV3-48, IGHV3-53, IGHV3-7, IGHV3-9, IGHV4-34, IGHV4-39, IGHV4-59, IGHV7-81, IGKC, IGKV1-12, IGKV1-16, IGKV1-17, IGKV1-5, IGKV1D-12, IGKV1D-16, IGKV1D-33, IGKV1D-39, IGKV2-29, IGKV2-30, IGKV2D-28, IGKV2D-30, IGKV2D-40, IGKV3-11, IGKV3-15, IGKV3-20, IGKV3D-20, IGKV4-1, IGKV5-2, IGLC1, IGLC2, IGLC3, IGLC6, IGLC7, IGLV, IGLV1-36, IGLV1-40, IGLV1-44, IGLV1-47, IGLV1-51, IGLV10-54, IGLV11-55, IGLV2-11, IGLV2-14, IGLV2-18, IGLV2-23, IGLV2-33, IGLV2-8, IGLV3-1, IGLV3-12, IGLV3-16, IGLV3-19, IGLV3-21, IGLV3-22, IGLV3-25, IGLV3-27, IGLV4-3, IGLV4-60, IGLV4-69, IGLV5-37, IGLV5-45, IGLV6-57, IGLV7-43, IGLV7-46, IGLV8-61, MASP1, MASP2, MBL2
Severe acute respiratory syndrome coronavirus 2 genes: 3a, 7a, E, M, MN908947.3, N, S